Gars1 (MGI:MGI:2449057)
GO-CAM causal activity model. Organism: Mus musculus.

Annotated activities:
- Gars1 has glycine-tRNA ligase activity; occurs in brain [mutant phenotype: PMID 19470612]
- Gars1 acts causally upstream of or within tRNA aminoacylation for protein translation (occurs in brain) [mutant phenotype: PMID 19470612]
- Gars1 has protein binding; input Serpine1 [physical interaction: PMID 8939962]
Other statements:
- Gars1 (located in mitochondrion) [high throughput direct assay: PMID 18614015]
- Gars1 (located in secretory granule) [direct assay: PMID 8939962]